chrysin biosynthesis

Source: MetaCyc pathway diagram

Processes:
1. (2S)-pinocembrin + 2-oxoglutarate + O2 => H2O + chrysin + CO2 + succinate
   catalysed by: FNSI (needs or is activated by L-ascorbate, Fe2+) (inhibited by 2,4-pyridinedicarboxylate, Zn2+, Cu2+)

Identifier: PWY-5363
